Reaction: luteolin + beta-D-glucose = luteolin 4'-O-beta-D-glucoside + H2O
Mass and charge balanced.
Compounds:
- luteolin (MNXM1086; chebi:57545), C15H9O6, charge -1, SMILES O=C1C=C(C2=CC(O)=C(O)C=C2)OC2=CC([O-])=CC(O)=C12
- beta-D-glucose (MNXM1364060; chebi:15903), C6H12O6, charge 0, SMILES OC[C@H]1O[C@@H](O)[C@H](O)[C@@H](O)[C@@H]1O
- luteolin 4'-O-beta-D-glucoside (MNXM1363577; chebi:187903), C21H19O11, charge -1, SMILES O=C1C=C(C2=CC(O)=C(O[C@@H]3O[C@H](CO)[C@@H](O)[C@H](O)[C@H]3O)C=C2)OC2=C1C(O)=CC([O-])=C2
- H2O (WATER; mnx:WATER), H2O, charge 0, SMILES [H]O[H]

The same reaction in each source database:
- Rhea: luteolin 4'-O-beta-D-glucoside + H2O = luteolin + beta-D-glucose
- SABIO-RK: H2O + Luteolin 4-O-beta-D-glucoside = beta-D-Glucose + Luteolin

Names: beta-glucosidase
EC numbers: 3.2.1.21 (beta-glucosidase)
Source identifiers: Rhea 69667, SABIO-RK 12355
MetaNetX MNXR131256
